Ortholog: Straboviridae polynucleotide kinase
KEGG ortholog K26036
Symbol: pseT
EC: 2.7.1.78, 3.1.3.34

## Functional classification
KEGG Orthology (KO) > Brite Hierarchies > Viral protein families > Viral proteins
Enzymes > 2. Transferases > 2.7  Transferring phosphorus-containing groups > 2.7.1  Phosphotransferases with an alcohol group as acceptor > 2.7.1.78  polynucleotide 5'-hydroxyl-kinase
Enzymes > 3. Hydrolases > 3.1  Acting on ester bonds > 3.1.3  Phosphoric-monoester hydrolases > 3.1.3.34  deoxynucleotide 3'-phosphatase
Viral proteins > dsDNA viruses (phages) > Escherichia phage

## Cross-references
GO: 0046404 0047846

## References
Midgley CA and Murray NE. T4 polynucleotide kinase; cloning of the gene (pseT) and amplification of its product. EMBO J 4:2695-703 (1985) PMID:2996886
Richardson CC. Phosphorylation of nucleic acid by an enzyme from T4 bacteriophage-infected Escherichia coli. Proc Natl Acad Sci U S A 54:158-65 (1965) PMID:5323016
Cameron V and Uhlenbeck OC. 3'-Phosphatase activity in T4 polynucleotide kinase. Biochemistry 16:5120-6 (1977) PMID:199248
